Zur regulon
Yersinia pestis KIM, RegPrecise 3

Biological process: Zinc homeostasis
Effector: Zinc ion, (Zn2+)
Regulator family: FUR
Regulator locus tag: y0573
Regulog: Zur - Enterobacteriales
Regulator type: Transcription factor
Regulation mode: repressor
Size: 6 genes in 4 operons
Method: comparative genomics reconstruction; positions are relative to the first gene's start codon

Regulated operons:
Operon znuC-znuB
  Site: AAAGCGTAATATTATAACATTCA at -47 (score 5.7)
  znuC (y2250): high-affinity zinc ABC transporter, ATP-binding protein
  znuB (y2251): high-affinity zinc ABC transporter, membrane component
Operon znuA
  Site: TGAATGTTATAATATTACGCTTT at -51 (score 5.6)
  znuA (y2249): high-affinity zinc ABC transporter, substrate-binding protein
Operon rpmE2
  Site: ATGATGTTACATTATAACATACT at -36 (score 5.9)
  rpmE2 (y1048): 50S ribosomal protein L31 paralog
Operon ECA3248-ECA3247
  Site: TATGTGTTACATTATAACGGTTT at 6 (score 5.1)
  ECA3248 (y1329): ABC-type uncharacterized transport system, periplasmic component
  ECA3247 (y1330): ABC-type uncharacterized transport system, permease component
